Schematic to explain BC immunotherapy by combined delivery of an immunogenic cell death stimulus plus an inhibitor of the IDO-1 pathway
Breast Cancer Chemo-immunotherapy through Liposomal Delivery of an Immunogenic Cell Death Stimulus Plus Interference in the IDO-1 Pathway. Jianqin Lu, et al. ACS Nano. 2018 Nov 27;12(11):11041-11061. PMC6262474, F1

Schematic to explain BC immunotherapy by combined delivery of an immunogenic cell death stimulus plus an inhibitor of the IDO-1 pathway. Doxorubicin (DOX) delivery to the tumor site provides an effective stimulus for immunogenic cell death (ICD), which is characterized by calreticulin (CRT) expression (an “eat-me” signal for dendritic cell uptake) on the cancer cell surface. Subsequent release of adjuvant stimuli, HMGB-1 and ATP, by the dying cancer cells induce DC maturation and tumor antigen presentation to naïve T-cells. Recruitment of CD8+ cytotoxic T-lymphocytes (CTLs) triggers a full-fledged immune response, provided that the tumor infiltrating lymphocytes (TILs) can escape the immunosuppressive micromilieu at the BC tumor site. These immunosuppressive pathways include a contribution by FOXP-3+regulatory T cells, autoregulatory effects of immune checkpoint receptors (e.g., PD-1) and the metabolic effects of the overexpressed IDO-1 immune surveillance pathway. The small molecule inhibitor, indoximod (IND), interferes in the IDO-1 pathway. We propose that simultaneous delivery of DOX and IND through the use of a nanocarrier can effectively combine the use of an ICD stimulus and interference in an immune surveillance pathway for the development of BC immunotherapy. The improved pharmacokinetics of drug delivery by the nanocarrier allows achievement of sufficiently high tumor drug levels to trigger an effective and sustained immune response for the reduction or elimination of the primary BC tumor and its metastases.
